MYOF: innate immunity interactions
Curated in InnateDB. Organism: Homo sapiens.

- ISG15 interacts with MYOF (physical association). affinity chromatography technology, PMID 16009940; unspecified method, epithelial cell, cervical cancer cell line, PMID 16009940